# DNAJC10
Organism: Homo sapiens
Identifier: Q8IXB1
Protein name: Endoplasmic reticulum disulfide reductase DNAJC10

Regulation collected from pathway and interaction resources:
FOXP3 (Forkhead box protein P3) regulates transcription of DNAJC10 [HTRIdb; PMID 20554955]
Binding partners, no direction known: HSPA5 [BioGRID, HPRD; PMID 12411443]; MAGEA11 [HPRD, SPIKE; PMID 16189514]

Intercellular roles and location: intracellular, transmembrane, transmembrane predicted